AMP biosynthesis via salvage pathway in Rickettsia conorii (strain ATCC VR-613 / Malish 7)

Class: Purine metabolism

Sub-pathway: AMP from ADP
Step 1 of 1: Adenylate kinase, gene adk (RC0985), UniProt Q92GY7, EC 2.7.4.3
  AMP + ATP = 2 ADP [RHEA:12973]
  Location: Cytoplasm
  Evidence for the pathway: by sequence model
